TNNI2: pathway-derived functional interactions
Reactome functional interaction network. Organism: Homo sapiens.

- TNNI2 is acted on by [catalysis, same complex, shared input] MYH3, MYH6, MYH8, MYL1, MYL2, MYL3, MYL4.
- TNNI2 is acted on by [expression control] SPI1.
- TNNI2 is functionally linked, without direction, to [same complex] ACTN2, ACTN3, DES, DMD, MYBPC1, MYBPC2, MYBPC3, NEB, TCAP, TMOD1, TNNC1, TNNC2, TNNT1, TNNT2, TNNT3, TPM1, TPM2, TPM3, TPM4, TTN, VIM.